Organism: Escherichia coli O157:H7

Transport:
Hydrogen Ion: Periplasmic Space => Cytosol; aldehydo-D-galacturonate: Periplasmic Space => Cytosol; transporter in Inner Membrane

Function:
Involved in transporter activity. Aldohexuronate transport system.

Enzyme or complex: hexuronate transporter (Hexuronate transporter, exuT, UniProt P0AA79)